L-phenylalanine degradation in Burkholderia mallei (strain ATCC 23344)

Class: Amino-acid degradation

Sub-pathway: acetoacetate and fumarate from L-phenylalanine
Step 4 of 6: Homogentisate 1,2-dioxygenase, gene hmgA (BMA2056), UniProt Q62I34, EC 1.13.11.5
  homogentisate + O2 = 4-maleylacetoacetate + H(+) [RHEA:15449]
  Cofactors: Fe cation
  Function: Involved in the catabolism of homogentisate (2,5-dihydroxyphenylacetate or 2,5-OH-PhAc), a central intermediate in the degradation of phenylalanine and tyrosine. Catalyzes the oxidative ring cleavage of the aromatic ring of homogentisate to yield maleylacetoacetate.
  Evidence for the pathway: by sequence model
